EC 2.7.7.88: GDP polyribonucleotidyltransferase (BRENDA)

Protein:
- vesicular stomatitis virus [Neubauer 2016, Ogino 2017, Ogino 2010b]
- L (P03523); vesicular stomatitis Indiana virus, vesicular stomatitis Indiana virus San Juan [Ogino 2008, Ogino 2007]
- L (P11213) (RABV); Lyssavirus rabies, Lyssavirus rabies Pasteur vaccins, Lyssavirus rabies PV [Ogino 2019]
- L (P13179); Chandipura virus, Chandipura virus I653514 [Ogino 2010a]
- L (Q9IPJ5); Lyssavirus rabies, Lyssavirus rabies Nishigahara RCEH [Ogino 2016]

Natural substrates and products:
- (5')pppAACA-[mRNA] + GDP -> diphosphate + G(5')pppAACA-[mRNA] (overall reaction); Lyssavirus rabies, Lyssavirus rabies PV, Lyssavirus rabies Pasteur vaccins [Ogino 2019]
- 5'-triphospho-mRNA + GDP -> diphosphate + guanosine 5'-triphospho-mRNA; vesicular stomatitis virus [Ogino 2017, Ogino 2010b]
- a 5'-end triphospho-adenylyl-adenylyl-cytidyl-adenosine in mRNA + GDP + H+ -> a 5'-end (5'-triphosphoguanosine)-adenylyl-adenylyl-cytidyl-adenosine in mRNA + diphosphate (overall reaction); Lyssavirus rabies, Lyssavirus rabies PV, Lyssavirus rabies Pasteur vaccins [Ogino 2019]

Substrates and products:
- GppppA is efficiently formed on RNAs containing the ARCNG sequence. When GACAG RNA is used, no possible cap structures, such as GpppG and GppppG, are formed. AAGAG and ACGAA RNAs are obviously inert as substrates for GpppA formation with GTP as well as GDP; vesicular stomatitis Indiana virus, vesicular stomatitis Indiana virus San Juan [Ogino 2008]
- a 5'-monophosphorylated viral mRNA-start sequence is transferred to GDP generated from GTP via a covalent enzyme-RNA intermediate. The enzyme uses only 5'-triphosphorylated RNA substrates. It efficiently caps RNAs containing an A(purine)CNG sequence with GDP. Especially, the first A and third pyrimidine residues appear to be essential for the RNA substrate activity. No substrates: ppApApCpApG or pppApCpGpApA; vesicular stomatitis Indiana virus, vesicular stomatitis Indiana virus San Juan [Ogino 2007]
- free 5'-phosphorylated mRNA is completely inert as a substrate; vesicular stomatitis virus [Ogino 2010b]
- rabies virus large structural protein shows guanosine 51-triphosphatase and GDP polyribonucleotidyltransferase activities. Enzyme caps 5'-triphosphorylated but not 5'-diphosphorylated RABV mRNA-start sequences, 5'-AACA(C/U), with GDP to generate the 5'-terminal cap structure G(5')ppp(5')A. The 5'-AAC sequence in the substrate RNAs is strictly essential for RNA capping with the RABV L protein; Lyssavirus rabies, Lyssavirus rabies Nishigahara RCEH [Ogino 2016]
- structure-function analysis, and substrate binding structure analysis, overview; Lyssavirus rabies, Lyssavirus rabies PV, Lyssavirus rabies Pasteur vaccins [Ogino 2019]
- the enzyme is capable of transferring a polyribonucleotidyl group to a substrate using a catalytic histidine residue. The histidine-arginine motif is required for the enzyme activity at the step of the enzyme-5'-phosphorylated mRNA intermediate formation; vesicular stomatitis virus [Ogino 2010b]
- 5'-triphospho-AACAG + 2,6-diaminopurine-riboside 5'-diphosphate -> diphosphate + 2,6-diaminopurine-riboside 5'-triphospho-AACAG; vesicular stomatitis virus [Ogino 2017]
- 5'-triphospho-AACAG + 7-deazaguanosine 5'-diphosphate -> diphosphate + 7-deazaguanosine 5'-triphospho-AACAG; vesicular stomatitis virus [Ogino 2017]
- 5'-triphospho-AACAG + 7-methylguanosine 5'-diphosphate -> diphosphate + 7-methylguanosine 5'-triphospho-AACAG; vesicular stomatitis virus [Ogino 2017]
- 5'-triphospho-AACAG + GDP -> diphosphate + guanosine 5'-triphospho-AACAG; vesicular stomatitis virus [Ogino 2017]
- 5'-triphospho-mRNA + GDP -> diphosphate + guanosine 5'-triphospho-mRNA; Chandipura virus, Chandipura virus I653514, vesicular stomatitis Indiana virus, vesicular stomatitis Indiana virus San Juan, Lyssavirus rabies, Lyssavirus rabies Nishigahara RCEH [Ogino 2010a, Ogino 2007, Ogino 2016]
- 5'-triphospho-mRNA + GDP -> diphosphate + guanosine 5'-triphospho-mRNA (product: enzyme produces a 5'-cap core structure, guanosine(5')triphospho(5')adenosine (GpppA), on viral mRNA); vesicular stomatitis Indiana virus, vesicular stomatitis Indiana virus San Juan [Ogino 2008]
- 5'-triphospho-mRNA + GTP -> diphosphate + guanosine 5'-tetraphospho-mRNA (product: additional reaction, the unusual cap structure guanosine(5')tetraphospho(5')adenosine (GppppA) is formed by the transfer of the 5'-monophosphorylated viral mRNA start sequence to GTP by the PRNTase activity before the removal of the gamma-phosphate from GTP by GTPase. GppppA-capped and polyadenylated full-length mRNAs are also synthesized by an in vitro transcription system); vesicular stomatitis Indiana virus, vesicular stomatitis Indiana virus San Juan [Ogino 2008]
- pppAACAG + GDP -> diphosphate + guanosine 5'-pppAACAG (oligo-RNa substrate. Residues G1100 in motif A, T1157 in motif B, W1188 in motif C, and F1269 and Q1270 in motif E are essential or important for the PRNTase activity in the step of the covalent L-pRNA intermediate formation, but not for the GTPase activity that generates GDP); vesicular stomatitis virus [Neubauer 2016]
- pppApApCpApG + GDP -> diphosphate + guanosine 5'-pppApApCpApG (product: recombinant enzyme specifically caps pppApApCpApG with GDP); vesicular stomatitis Indiana virus, vesicular stomatitis Indiana virus San Juan [Ogino 2007]

Metals and ions:
- Mg2+ (assay in presence of 1 mM divalent cation, Mn2+ is preferred over Mg2+); vesicular stomatitis Indiana virus [Ogino 2007]
- Mg2+ (required); Lyssavirus rabies [Ogino 2019]
- Mn2+ (assay in presence of 1 mM divalent cation, Mn2+ is preferred over Mg2+); vesicular stomatitis Indiana virus [Ogino 2007]

Inhibitors (-):
- 2',3'-dideoxyguanosine 5'-diphosphate; vesicular stomatitis virus [Ogino 2017]
- 2'-deoxyguanosine 5'-diphosphate; vesicular stomatitis virus [Ogino 2017]
- 2,6-diaminopurine-riboside 5'-diphosphate; vesicular stomatitis virus [Ogino 2017]
- 2-aminopurine-riboside 5'-diphosphate; vesicular stomatitis virus [Ogino 2017]
- 3'-deoxyguanosine 5'-diphosphate; vesicular stomatitis virus [Ogino 2017]
- 7-deazaguanosine 5'-diphosphate; vesicular stomatitis virus [Ogino 2017]
- 7-methylguanosine 5'-diphosphate; vesicular stomatitis virus [Ogino 2017]
- ADP; vesicular stomatitis virus [Ogino 2017]
- diphosphate (inhibits formation of the enzyme-RNa complex); vesicular stomatitis Indiana virus [Ogino 2007]
- IDP; vesicular stomatitis virus [Ogino 2017]
- ribavirin 5'-diphosphate; vesicular stomatitis virus [Ogino 2017]
- XDP; vesicular stomatitis virus [Ogino 2017]

Ki:
- 0.000036 mM for 2,6-diaminopurine-riboside 5'-diphosphate (at pH 7.5 and 30°C); vesicular stomatitis virus [Ogino 2017]
- 0.000038 mM for 7-methylguanosine 5'-diphosphate (at pH 7.5 and 30°C); vesicular stomatitis virus [Ogino 2017]
- 0.00004 mM for 7-deazaguanosine 5'-diphosphate (at pH 7.5 and 30°C); vesicular stomatitis virus [Ogino 2017]
- 0.000053 mM for 2'-deoxyguanosine 5'-diphosphate (at pH 7.5 and 30°C); vesicular stomatitis virus [Ogino 2017]
- 0.000058 mM for 3'-deoxyguanosine 5'-diphosphate (at pH 7.5 and 30°C); vesicular stomatitis virus [Ogino 2017]
- 0.00014 mM for 2-aminopurine-riboside 5'-diphosphate (at pH 7.5 and 30°C); vesicular stomatitis virus [Ogino 2017]
- 0.00038 mM for 2',3'-dideoxyguanosine 5'-diphosphate (at pH 7.5 and 30°C); vesicular stomatitis virus [Ogino 2017]
- 0.0007 mM for IDP (at pH 7.5 and 30°C); vesicular stomatitis virus [Ogino 2017]
- 0.00095 mM for ribavirin 5'-diphosphate (at pH 7.5 and 30°C); vesicular stomatitis virus [Ogino 2017]
- 0.0026 mM for ADP (at pH 7.5 and 30°C); vesicular stomatitis virus [Ogino 2017]
- 0.0064 mM for XDP (at pH 7.5 and 30°C); vesicular stomatitis virus [Ogino 2017]

IC50:
- 0.00037 mM for 2,6-diaminopurine-riboside 5'-diphosphate (at pH 7.5 and 30°C); vesicular stomatitis virus [Ogino 2017]
- 0.00039 mM for 7-methylguanosine 5'-diphosphate (at pH 7.5 and 30°C); vesicular stomatitis virus [Ogino 2017]
- 0.0004 mM for 7-deazaguanosine 5'-diphosphate (at pH 7.5 and 30°C); vesicular stomatitis virus [Ogino 2017]
- 0.00053 mM for 2'-deoxyguanosine 5'-diphosphate (at pH 7.5 and 30°C); vesicular stomatitis virus [Ogino 2017]
- 0.00057 mM for 3'-deoxyguanosine 5'-diphosphate (at pH 7.5 and 30°C); vesicular stomatitis virus [Ogino 2017]
- 0.0013 mM for 2-aminopurine-riboside 5'-diphosphate (at pH 7.5 and 30°C); vesicular stomatitis virus [Ogino 2017]
- 0.0035 mM for 2',3'-dideoxyguanosine 5'-diphosphate (at pH 7.5 and 30°C); vesicular stomatitis virus [Ogino 2017]
- 0.0064 mM for IDP (at pH 7.5 and 30°C); vesicular stomatitis virus [Ogino 2017]
- 0.0086 mM for ribavirin 5'-diphosphate (at pH 7.5 and 30°C); vesicular stomatitis virus [Ogino 2017]
- 0.023 mM for ADP (at pH 7.5 and 30°C); vesicular stomatitis virus [Ogino 2017]
- 0.058 mM for XDP (at pH 7.5 and 30°C); vesicular stomatitis virus [Ogino 2017]

KM:
- 0.00003 mM for GDP (at pH 7.5 and 30°C); vesicular stomatitis virus [Ogino 2017]
- 0.0004 mM for 5'-triphospho-AACAG (at pH 7.5 and 30°C); vesicular stomatitis virus [Ogino 2017]

Function:
- residues G1112 in motif A, T1170 in motif B, W1201 in motif C, H1241 and R1242 in motif D, and F1285 and Q1286 in motif E are identified as essential for the PRNTase activity of the RABV L protein. The RABV counterpart (H1241) of the VSV H1227 residue can be predicted to serve as a covalent pRNA attachment site for the putative L-pRNA intermediate formation. Structure and structure-function analysis, overview; Lyssavirus rabies [Ogino 2019]
- evolution (the putative RABV PRNTase domain (residues 1093-1349) shares five conserved motifs, Rx(3)Wx(3-8)PhixGxdeltax(P/A) (motif A), (Y/W)PhiGSxT (motif B), W (motif C), HR (motif D), and deltaxxPhix(F/Y)QxxPhi (motif E) (Phi = hydrophobic, delta = hydrophilic amino acids) with those in L proteins of NNS RNA viruses belonging to the the order Mononegavirales. The structural model of the putative RABV PRNTase domain suggests that it possesses a large loop structure flanking the PRNTase motif B, which corresponds to a priming loop proposed for the VSV L protein); Lyssavirus rabies [Ogino 2019]
- metabolism (molecular mechanisms of RABV RNA biogenesis, overview. In the second step, the PRNTase domain in the VSV L protein transfers 5'-monophosphate-ended RNA (pRNA) from pppRNA (pRNA donor) to GDP (pRNA acceptor) through a covalent enzyme-(histidyl-N'')-pRNA (called L-pRNA) intermediate to generate GpppRNA. Roles of RABV replication proteins in transcription and replication, and unique RABV machineries required for mRNA capping and transcription initiation. Comparison of Rabies virus mechanism of mRNA capping with that of eukaryotic cells); Lyssavirus rabies [Ogino 2019]
- physiological function (RNA polymerase L protein shows RNA:GDP polyribonucleotidyltransferase activity, which transfers the 5'-monophosphorylated viral mRNA start sequence to GDP to produce a capped RNA. The conserved HR motif in the L protein is essential for the this activity. L protein forms two distinct SDS-resistant complexes with the mRNA and leader RNA start sequences, mutations in the HR motif significantly reduce the formation of the former complex, but not the latter complex); Chandipura virus [Ogino 2010a]
- physiological function (the large (L) protein of the rabies virus (RABV) is a multifunctional RNA-dependent RNA-polymerase. Transcriptional control and mRNA capping are exerted by the GDP polyribonucleotidyltransferase domain of the rabies virus large protein. It catalyzes mRNA processing reactions, such as 5'-capping, cap methylation, and 3'-polyadenylation, in addition to RNA synthesis. The PRNTase domain in the VSV L protein transfers 5'-monophosphate-ended RNA (pRNA) from pppRNA (pRNA donor) to GDP (pRNA acceptor) through a covalent enzyme-(histidyl-N'')-pRNA (called L-pRNA) intermediate to generate GpppRNA, roles of the GDP polyribonucleotidyltransferase (PRNTase) domain of the rabies virus (RABV) large (L) protein in transcription initiation and pre-mRNA capping); Lyssavirus rabies [Ogino 2019]

Variants:
- F1269A (residue is essential or important for the PRNTase activity in the step of the covalent L-pRNA intermediate formation, but not for the GTPase activity that generates GDP. Mutant induces termination of mRNA synthesis at position +40 followed by aberrant stop-start transcription, and abolishes virus gene expression in host cells); vesicular stomatitis virus [Neubauer 2016]
- F1285A (mutation abolishes RNA capping activity); Lyssavirus rabies [Ogino 2016]
- G1100A (residue is essential or important for the PRNTase activity in the step of the covalent L-pRNA intermediate formation, but not for the GTPase activity that generates GDP. Mutant induces termination of mRNA synthesis at position +40 followed by aberrant stop-start transcription, and abolishes virus gene expression in host cells); vesicular stomatitis virus [Neubauer 2016]
- G1112A (mutation abolishes RNA capping activity); Lyssavirus rabies [Ogino 2016]
- G1154A (residue is essential or important for the PRNTase activity in the step of the covalent L-pRNA intermediate formation and also reduces GTPase activity. Mutant induces termination of mRNA synthesis at position +40 followed by aberrant stop-start transcription, and abolishes virus gene expression in host cells); vesicular stomatitis virus [Neubauer 2016]
- H1217A (mutant is completely inactive in RNA capping); Chandipura virus [Ogino 2010a]
- H1226A (no loss of activity); Chandipura virus [Ogino 2010a]
- H1227 (inactive); vesicular stomatitis virus [Ogino 2010b]
- H1241A (mutation abolishes RNA capping activity); Lyssavirus rabies [Ogino 2016]
- P1104A (residue is essential or important for the PRNTase activity in the step of the covalent L-pRNA intermediate formation, but not for the GTPase activity that generates GDP. Mutant induces termination of mRNA synthesis at position +40 followed by aberrant stop-start transcription, and abolishes virus gene expression in host cells); vesicular stomatitis virus [Neubauer 2016]
- P1104V (residue is essential or important for the PRNTase activity in the step of the covalent L-pRNA intermediate formation, but not for the GTPase activity that generates GDP. Mutant induces termination of mRNA synthesis at position +40 followed by aberrant stop-start transcription, and abolishes virus gene expression in host cells); vesicular stomatitis virus [Neubauer 2016]
- Q1270A (residue is essential or important for the PRNTase activity in the step of the covalent L-pRNA intermediate formation, but not for the GTPase activity that generates GDP. Mutant induces termination of mRNA synthesis at position +40 followed by aberrant stop-start transcription, and abolishes virus gene expression in host cells); vesicular stomatitis virus [Neubauer 2016]
- Q1286A (mutation abolishes RNA capping activity); Lyssavirus rabies [Ogino 2016]
- R1211A (mutant is completely inactive in RNA capping); Chandipura virus [Ogino 2010a]
- R1218A (mutant is completely inactive in RNA capping); Chandipura virus [Ogino 2010a]
- R1221 (inactive); vesicular stomatitis virus [Ogino 2010b]
- R1228 (inactive); vesicular stomatitis virus [Ogino 2010b]
- R1242A (mutation abolishes RNA capping activity); Lyssavirus rabies [Ogino 2016]
- S1155A (about 10% of wild-type activity); Lyssavirus rabies [Ogino 2016]
- S1168A (about 10% of wild-type activity); Lyssavirus rabies [Ogino 2016]
- T1157A (residue is essential or important for the PRNTase activity in the step of the covalent L-pRNA intermediate formation, but not for the GTPase activity that generates GDP. Mutant induces termination of mRNA synthesis at position +40 followed by aberrant stop-start transcription, and abolishes virus gene expression in host cells); vesicular stomatitis virus [Neubauer 2016]
- T1157S (residue is essential or important for the PRNTase activity in the step of the covalent L-pRNA intermediate formation, but not for the GTPase activity that generates GDP. Mutant induces termination of mRNA synthesis at position +40 followed by aberrant stop-start transcription, and abolishes virus gene expression in host cells); vesicular stomatitis virus [Neubauer 2016]
- T1170A (mutation abolishes RNA capping activity); Lyssavirus rabies [Ogino 2016]
- W1188A (residue is essential or important for the PRNTase activity in the step of the covalent L-pRNA intermediate formation and also reduces GTPase activity. Mutant induces termination of mRNA synthesis at position +40 followed by aberrant stop-start transcription, and abolishes virus gene expression in host cells); vesicular stomatitis virus [Neubauer 2016]
- W1201A (mutation abolishes RNA capping activity); Lyssavirus rabies [Ogino 2016]
- Y1152A (residue is essential or important for the PRNTase activity in the step of the covalent L-pRNA intermediate formation and also reduces GTPase activity. Mutant induces termination of mRNA synthesis at position +40 followed by aberrant stop-start transcription, and abolishes virus gene expression in host cells); vesicular stomatitis virus [Neubauer 2016]
- Y1152W (residue is essential or important for the PRNTase activity in the step of the covalent L-pRNA intermediate formation and also reduces GTPase activity. Mutant induces termination of mRNA synthesis at position +40 followed by aberrant stop-start transcription, and abolishes virus gene expression in host cells); vesicular stomatitis virus [Neubauer 2016]

Subunits:
- the RABV L protein is predicted to have an N-terminal (NTD, composed of subdomains I and II), RdRp, bridge, mRNA capping enzyme (GDP polyribonucleotidyltransferase, PRNTase), connector (CD), methyltransferase (MTase), and C-terminal (CTD) domains, model of the rabies virus (RABV) large (L) protein, and domain organization, three-dimensional structure of the RABV L protein, overview. The putative RABV PRNTase domain (residues 1093-1349) shares five conserved motifs, Rx(3)Wx(3-8)PhixGxdeltax(P/A) (motif A), (Y/W)PhiGSxT (motif B), W (motif C), HR (motif D), and deltaxxPhix(F/Y)QxxPhi (motif E) (Phi = hydrophobic, delta = hydrophilic amino acids). Structure analysis, overview; Lyssavirus rabies [Ogino 2019]

pH optimum:
- 5.8 (assay at); vesicular stomatitis Indiana virus [Ogino 2007]

Temperature optimum:
- 30 °C (assay at); vesicular stomatitis Indiana virus [Ogino 2007]

Cloning:
- expressed in Sf21 insect cells; vesicular stomatitis virus [Ogino 2010b]
- gene L, genomic structure, transcription and replication of the rabies virus (RABV) genome. The negative-strand RABV genome wrapped with the nucleocapsid (N) proteins serves as a template for transcription and replication. The RNA-dependent RNA polymerase (RdRp, the complex between large (L) and (P) phosphoproteins) sequentially transcribes the leader region (Le) and five internal genes (N, P, M, G, and L) in the genome into the leader RNA (LeRNA) and five monocistronic mRNAs with the 5'-cap 1 and 3'-poly(A) structures by the stop-start transcription mechanism; Lyssavirus rabies [Ogino 2019]

Purification:
- Ni-NTA agarose affinity resin chromatography; vesicular stomatitis virus [Ogino 2010b]

Application:
- drug development (the large (L) protein of the rabies virus (RABV) is a multifunctional RNA-dependent RNA-polymerase, which is one of the most attractive targets for developing antiviral agents); Lyssavirus rabies [Ogino 2019]

Names used:
- cf. EC 2.7.7.48; Lyssavirus rabies [Ogino 2019]
- GDP polyribonucleotidyltransferase; vesicular stomatitis virus [Ogino 2017]
- L protein; vesicular stomatitis virus [Ogino 2017, Ogino 2010b]
- L-pRNA complex; vesicular stomatitis virus [Ogino 2010b]
- mRNA capping enzyme; Lyssavirus rabies [Ogino 2019]
- PRNTase; vesicular stomatitis Indiana virus, vesicular stomatitis virus, Lyssavirus rabies [Ogino 2008, Ogino 2017, Ogino 2010b, Ogino 2019]
- rabies virus large protein; Lyssavirus rabies [Ogino 2019]
- RNA-directed RNA polymerase L; Chandipura virus [Ogino 2010a]
- RNA:GDP polyribonucleotidyltransferase; vesicular stomatitis virus [Ogino 2010b]

References:
[Ogino 2010a] Ogino, T.; Banerjee, A.K. The HR motif in the RNA-dependent RNA polymerase L protein of Chandipura virus is required for unconventional mRNA-capping activity (2010), J. Gen. Virol., 91, 1311-1314.
[Ogino 2008] Ogino, T.; Banerjee, A.K. Formation of guanosine(5)tetraphospho(5)adenosine cap structure by an unconventional mRNA capping enzyme of vesicular stomatitis virus (2008), J. Virol., 82, 7729-7734.
[Ogino 2007] Ogino, T.; Banerjee, A.K. Unconventional mechanism of mRNA capping by the RNA-dependent RNA polymerase of vesicular stomatitis virus (2007), Mol. Cell, 25, 85-97.
[Neubauer 2016] Neubauer, J.; Ogino, M.; Green, T.J.; Ogino, T. Signature motifs of GDP polyribonucleotidyltransferase, a non-segmented negative strand RNA viral mRNA capping enzyme, domain in the L protein are required for covalent enzyme-pRNA intermediate formation (2016), Nucleic Acids Res., 44, 330-341.
[Ogino 2016] Ogino, M.; Ito, N.; Sugiyama, M.; Ogino, T. The rabies virus L protein catalyzes mRNA capping with GDP polyribonucleotidyltransferase activity (2016), Viruses, 8, 144.
[Ogino 2017] Ogino, M.; Ogino, T. 5'-Phospho-RNA acceptor specificity of GDP polyribonucleotidyltransferase of vesicular stomatitis virus in mRNA capping (2017), J. Virol., 91, e02322-16 .
[Ogino 2010b] Ogino, T.; Yadav, S.P.; Banerjee, A.K. Histidine-mediated RNA transfer to GDP for unique mRNA capping by vesicular stomatitis virus RNA polymerase (2010), Proc. Natl. Acad. Sci. USA, 107, 3463-3468 .
[Ogino 2019] Ogino, T.; Green, T.J. Transcriptional control and mRNA capping by the GDP polyribonucleotidyltransferase domain of the rabies virus large protein (2019), Viruses, 11, 504 .